Curated chemical-gene interactions, Comparative Toxicogenomics Database
Organism: organism not stated

Interactions in context:
- the compound binds to and results in increased activity of HTR1A protein (PMID 7906241)

Compound: flesinoxan (MeSH C056895)
